Organism: Homo sapiens

## Subunits
Mucosa-associated lymphoid tissue lymphoma translocation protein 1 (MALT1, UniProt Q9UDY8), EC 3.4.22.-. Enhances BCL10-induced activation of NF-kappa-B. Involved in nuclear export of BCL10. Binds to TRAF6, inducing TRAF6 oligomerization and activation of its ligase activity. Has ubiquitin ligase activity. MALT1-dependent BCL10 cleavage plays an important role in T-cell antigen receptor-induced integrin adhesion.
TNF receptor-associated factor 6 (TRAF6, UniProt Q9Y4K3), EC 2.3.2.27. E3 ubiquitin ligase that, together with UBE2N and UBE2V1, mediates the synthesis of 'Lys-63'-linked-polyubiquitin chains conjugated to proteins, such as IKBKG, IRAK1, AKT1 and AKT2. Also mediates ubiquitination of free/unanchored polyubiquitin chain that leads to MAP3K7 activation. Leads to the activation of NF-kappa-B and JUN. May be essential for the formation of functional osteoclasts. Seems to also play a role in dendritic cells (DCs) maturation and/or activation. Represses c-Myb-mediated transactivation, in B-lymphocytes. Adapter protein that seems to play a role in signal transduction initiated via TNF receptor, IL-1 receptor and IL-17 receptor. Regulates osteoclast differentiation by mediating the activation of adapter protein complex 1 (AP-1) and NF-kappa-B, in response to RANK-L stimulation. Together with MAP3K8, mediates CD40 signals that activate ERK in B-cells and macrophages, and thus may play a role in the regulation of immunoglobulin production.

Enzyme or complex: TRAF6-MALT1 complex